Pathway: L-leucine biosynthesis
Organism: Sulfurovum sp. (strain NBC37-1)

Class: Amino-acid biosynthesis

Sub-pathway: L-leucine from 3-methyl-2-oxobutanoate
Step 2 of 4: 3-isopropylmalate dehydratase large subunit, gene leuC (SUN_0147), UniProt A6Q6J8, EC 4.2.1.33
  (2R,3S)-3-isopropylmalate = (2S)-2-isopropylmalate [RHEA:32287]
  Cofactors: [4Fe-4S] cluster
  Function: Catalyzes the isomerization between 2-isopropylmalate and 3-isopropylmalate, via the formation of 2-isopropylmaleate.
  Evidence for the pathway: by sequence model
